Reaction: CDP (MNXM1102191) + alpha-D-Tyv-(1->3)-alpha-D-Man-(1->4)-alpha-L-Rha-(1->3)-alpha-D-Gal-di-trans,octa-cis-undecaprenyl diphosphate (MNXM1120434) + H(+) (MNXM1) = alpha-D-Man-(1->4)-alpha-L-Rha-(1->3)-alpha-D-Gal-di-trans,octa-cis-undecaprenyl diphosphate (MNXM738325) + CDP-3,6-dideoxy-alpha-D-mannose (MNXM739596)
Mass and charge balanced.

The same reaction in each source database:
- MetaCyc: CDP-alpha-D-tyvelose + alpha-D-Man--(1->4)-alpha-L-Rha-(1->3)-alpha-D-Gal-PP-Und => alpha-D-Tyv-(1->3)-alpha-D-Man-(1->4)-alpha-L-Rha-(1->3)-alpha-D-Gal-PP-Und + CDP + H+
- Rhea: CDP-3,6-dideoxy-alpha-D-mannose + alpha-D-Man-(1->4)-alpha-L-Rha-(1->3)-alpha-D-Gal-di-trans,octa-cis-undecaprenyl diphosphate = alpha-D-Tyv-(1->3)-alpha-D-Man-(1->4)-alpha-L-Rha-(1->3)-alpha-D-Gal-di-trans,octa-cis-undecaprenyl diphosphate + CDP + H(+)

Names: CDP-abequose:alpha-D-Man-(1->4)-alpha-L-Rha-(1->3)-alpha-D-Gal-PP-Und alpha-1,3-abequosyltransferase
EC numbers: 2.4.1.60 (CDP-abequose:alpha-D-Man-(1->4)-alpha-L-Rha-(1->3)-alpha-D-Gal-PP-Und alpha-1,3-abequosyltransferase)
Source identifiers: MetaCyc RXN-21851, Rhea 65704
MetaNetX MNXR193465
